Caption: Thick arrows show enzymatic reactions, dotted arrows show spontaneous reactions. I, enzyme with tyrosine-hydroxylating activity (LeTYR in this study); II, L-DOPA oxidase; III, DOPA 4,5-dioxygenase (MjDOD in this study); IV, betanidin 5-O-glucosyltransferase; V, cyclo-DOPA 5-O-glucosyltransferase. Enzymes used for betaxanthin engineering in this study are shown in red font.
Paper: Genetic engineering of yellow betalain pigments beyond the species barrier. Takashi Nakatsuka, et al. Sci Rep. 2013;3:1970. PMC3679504, F1
Pathway figure: Genetic engineering of yellow betalain pigments beyond the species barrier
